Pathway figure: Schematic of N2B-based signalosome
Paper: Cardiac Titin - A Multifunctional Giant. Martin M. LeWinter, et al. Circulation. ;121(19):2137-2145. PMC2905226, F4
Automatic matches of the figure's words to Homo sapiens gene names (unchecked): TRIM9, ARAF, RAF1, MAPK1, BRAF

Caption: Schematic of N2B-based signalosome. Adaptor molecules belonging to the FHL family bind to N2B element and sequester kinases of the MAPK signaling pathway. Bottom: increased N2B strain (PEVK KO) results in additional signalosomes, shifting the balance towards hypertrophy; absence of the N2B element (N2B KO) results in hypertrophy.
